Coenzyme A biosynthesis in Mycobacteroides abscessus (strain ATCC 19977 / DSM 44196 / CCUG 20993 / CIP 104536 / JCM 13569 / NCTC 13031 / TMC 1543 / L948) (Mycobacterium abscessus)

Class: Cofactor biosynthesis

Sub-pathway: CoA from (R)-pantothenate
Step 1 of 5: Pantothenate kinase, gene coaA (MAB_1234c), UniProt B1MKN0, EC 2.7.1.33
  (R)-pantothenate + ATP = (R)-4'-phosphopantothenate + ADP + H(+) [RHEA:16373]
  Location: Cytoplasm
  Evidence for the pathway: by sequence model
Step 1 of 5: Type III pantothenate kinase, gene coaX (MAB_0543), UniProt B1MGV8, EC 2.7.1.33
  (R)-pantothenate + ATP = (R)-4'-phosphopantothenate + ADP + H(+) [RHEA:16373]
  Cofactors: NH4(+), K(+)
  Location: Cytoplasm
  Evidence for the pathway: by sequence model
Step 4 of 5: Phosphopantetheine adenylyltransferase, gene coaD (MAB_3259c), UniProt B1MDL6, EC 2.7.7.3
  (R)-4'-phosphopantetheine + ATP + H(+) = 3'-dephospho-CoA + diphosphate [RHEA:19801]
  Cofactors: Mg(2+)
  Location: Cytoplasm
  Evidence for the pathway: by sequence model
